IL2RG (interleukin 2 receptor, gamma)
Signalling relations curated in SPIKE. Organism: Homo sapiens.

- Member of: Cytokine receptors (family)
- Downstream: IL2RG activates (+) PIK3R1 by phosphorylation [Tsujino 1999, PMID 10421845]
- Downstream: IL2RG activates (+) PIK3R2 by phosphorylation [Tsujino 1999, PMID 10421845]
- Interacts with: CAPNS1 (IP) [PMID 16189514]; IL2RB (IP) [PMID 11851401, 16189514]; IL15 (IP) [PMID 16189514]; SHC1 (IP) [PMID 16189514]; SHB [PMID 12200137]; IL2 [PMID 1631559]; STAT5A (IP) [PMID 16189514]; STAT1 (IP) [PMID 16189514]; JAK1 [PMID 8580378]; JAK3 (IP) [PMID 7973658, 16189514]; IL4R (Y2H) [PMID 8266078, 17145710]; IL4 (Y2H) [PMID 17145710]; IL9R [PMID 7718508]; IL9 [PMID 7718508]; IL7R [PMID 8266077]; IL7 (Y2H) [PMID 17145710]; ICAM1 (IP) [PMID 16189514]